Melatonin antioxidant properties and tryptophan metabolic pathway
Agomelatine: A Potential Multitarget Compound for Neurodevelopmental Disorders. Rosa Savino, et al. Brain Sci. 2023 May;13(5). PMC10216109, F2

Text mining of the figure suggests these Homo sapiens genes: CAT, PRX, ASMT, COMT, CAND2
